Caption: Unconventional hexosylation system and its functional roles in mycoplasmas. The diagram illustrates the unique glycosylation mechanism in mycoplasmas. Host-derived oligosaccharides and peptides are transported into the mycoplasmal cell via ABC transporters and endogenous proteases. Through a non-canonical hexosylation pathway, mycoplasmas cleave hexoses (primarily glucose, shown as green circles; and mannose) directly from host-derived oligosaccharides without utilizing nucleotide sugar donors. These hexoses are then attached to diverse amino acid residues on mycoplasmal proteins through both N-linkages (asparagine, glutamine) and O-linkages (serine, threonine, tyrosine, aspartic acid, and glutamic acid), generating extensive glycoprotein heterogeneity. Glycosylation patterns are shown with various sugar compositions including mannose (green circles), N-acetylgalactosamine (GalNAc, blue squares), and N-acetylglucosamine (GlcNAc, yellow squares). The modification occurs without consensus sequence requirements, resulting in stochastic glycosylation across surface proteins including the major adhesin P1. This system provides multiple adaptive advantages: (1) protection of surface proteins from degradation by endogenous proteases (indicated by red inhibition symbols); (2) immune evasion through surface antigenic variation; and (3) molecular mimicry of host glycosylation patterns for immunological camouflage. The lipoprotein shown on the right represents membrane-anchored glycoproteins with diverse glycan structures derived from host sources. Created in BioRender. https://BioRender.com
Paper: Survival strategies of mycoplasmas: the critical role of post-translational modifications. Tingting Li, et al. Front Cell Infect Microbiol. 2025 Nov 26;15(NA). PMC12689956, F3
Pathway figure: Unconventional hexosylation system and its functional roles in mycoplasmas
